Ortholog: acetyl-CoA decarbonylase/synthase, CODH/ACS complex subunit gamma
KEGG ortholog K00197
Symbol: cdhE, acsC
EC: 2.1.1.245

Reactions catalysed
Acetyl-CoA + 5,6,7,8-Tetrahydromethanopterin <=> CoA + 5-Methyl-5,6,7,8-tetrahydromethanopterin + CO (R09096)
Acetyl-CoA + Tetrahydrosarcinapterin <=> CoA + 5-Methyl-H4SPT + CO (R10219)
Tetrahydrofolate + Acetyl-CoA <=> 5-Methyltetrahydrofolate + CoA + CO (R10243)

Pathways
Methane metabolism (map00680)
Carbon fixation pathways in prokaryotes (map00720)
Metabolic pathways (map01100)
Microbial metabolism in diverse environments (map01120)
Carbon metabolism (map01200)

Modules
Methanogenesis, acetate => methane (M00357)
Reductive acetyl-CoA pathway (Wood-Ljungdahl pathway) (M00377)
Acetyl-CoA pathway, CO2 => acetyl-CoA (M00422)

Functional classification
Enzymes > 2. Transferases > 2.1  Transferring one-carbon groups > 2.1.1  Methyltransferases > 2.1.1.245  5-methyltetrahydrosarcinapterin---corrinoid/iron-sulfur protein Co-methyltransferase

Cross-references
COG: COG1456

References
Maupin-Furlow JA and Ferry JG. Analysis of the CO dehydrogenase/acetyl-coenzyme A synthase operon of Methanosarcina thermophila. J Bacteriol 178:6849-56 (1996) PMID:8955306
